MNXR102837: PIK4 18 1 20 4

Reaction: Pail hs 18 1 20 4 (MNXM147540) + ATP (MNXM3) = Pail4p hs 18 1 20 4 (MNXM147573) + ADP (MNXM40333)
Not balanced or not checked.

The same reaction in each source database:
- BiGG PIK4_18_1_20_4 (PIK4 18 1 20 4): ADP C10H12N5O10P2 + H+ + Pail4p hs 18 1 20 4[c] = ATP C10H12N5O13P3 + Pail hs 18 1 20 4[c]
